# CBLN1
Organism: Homo sapiens

Complexes listed under this subunit:
CBLN1 x3 [PDB; PDB:5kc7, PDB:5kc6]